felinine and 3-methyl-3-sulfanylbutan-1-ol biosynthesis

Organisms with evidence: Felis catus, Passiflora edulis
Source: PlantCyc 17.0

Identifier: PWY-8001
Pathway class: Sulfur-Containing Secondary Compound Biosynthesis
Expected taxonomic range: Eukaryota
References: PMID 17052611, 17045831, 29637491, 10898639, 17488024

Summary:
The domestic cat (Felis catus) performs scent marking by spraying urine onto a vertical surface. Cat urine contains a large amount of the unusual amino acid felinine, which is detectable only in small felids such as the domestic cat, the bobcat (Lynx rufus), and the lynx (Lynx lynx). Felinine is uncommon in other species, including the large felids [PMID 13093671, 8590373]. Felinine is formed from S-(3-methylbutan-3-yl)-L-cysteinylglycine by the action of cauxin, a carboxylesterase expressed only in the kidney that is secreted from the kidney-proximal straight tubular cells into the urine. Cauxin is excreted in a species-, sex-, and age-dependent manner, and its urine concentration is particularly high in male cats. The urine of normal male cats contains about 0.5–1.0 mg/ml of protein, of which cauxin comprises ~90% [PMID 17045831]. Felinine itself is odorless, but it decomposes into the volatile mercaptan 3-methyl-3-sulfanylbutan-1-ol, which has a strong characteristic sulfur odor (Miyazaki et al. 2006a). Several related compounds are also detected in cat urine, including 3-methyl-3-sulfanylbutyl formate and 3-methyl-3-(methylsulfanyl)butan-1-ol [PMID 13093671, 6380542, 17052611]. 3-methyl-3-sulfanylbutan-1-ol, which is also present in cat feces, is a major male sex recognition pheromone in cats [PMID 29637491]. 3-methyl-3-sulfanylbutan-1-ol has also been reported from several fruits. It is present in Sauvignon blanc wines and passion fruit juice [PMID 10898639]. A series of 3-methyl-2-sulfanylbutan-1-ol alkanoates, with various chain lengths, was reproted from peel extract of fruits of wild-growing Citrus trifoliata (hardy orange) [PMID 17488024].

Reaction steps:
1. 3-(glutathion-S-yl)-(3-methyl)butanol + H2O => S-(3-methylbutan-3-yl)-L-cysteinylglycine + L-glutamate (EC 3.4.19.13; RXN-19732)
   no enzyme is linked to this step in the database
2. S-(3-methylbutan-3-yl)-L-cysteinylglycine + H2O => felinine + glycine (EC 3.4.13.23; RXN-19731)
   no enzyme is linked to this step in the database
3. felinine => 3-methyl-3-sulfanylbutan-1-ol + 2-aminoprop-2-enoate (RXN-19546)
   no enzyme is linked to this step in the database
4. 2-aminoprop-2-enoate => 2-iminopropanoate (RXN-15124; spontaneous)
5. 2-iminopropanoate + H2O => pyruvate + ammonium (EC 3.5.99.10; RXN-15127; spontaneous)
